Equation: N(tele)-phospho-L-histidyl/O-phospho-L-threonyl-[pyruvate, phosphate dikinase] + phosphate + H(+) = N(tele)-phospho-L-histidyl/L-threonyl-[pyruvate, phosphate dikinase] + diphosphate
Participants:
- N(tele)-phospho-L-histidyl/O-phospho-L-threonyl-[pyruvate, phosphate dikinase]: GENERIC:10651; reactive part O-phospho-L-threonine residue (CHEBI:61977); reactive part N(tele)-phospho-L-histidine residue (CHEBI:83586)
- phosphate [hydrogenphosphate]: CHEBI:43474; formula HO4P, charge -2; SMILES O=P([O-])([O-])O
- H(+) [hydron]: CHEBI:15378; formula H, charge 1; SMILES [H+]
- N(tele)-phospho-L-histidyl/L-threonyl-[pyruvate, phosphate dikinase]: GENERIC:10650; reactive part L-threonine residue (CHEBI:30013); reactive part N(tele)-phospho-L-histidine residue (CHEBI:83586)
- diphosphate [diphosphate(3−)]: CHEBI:33019; formula HO7P2, charge -3; SMILES O=P([O-])([O-])OP(=O)([O-])O
Reaction SMILES (left to right): *N[C@H](C(*)=O)[C@@H](C)OP(=O)([O-])[O-].*N[C@@H](CC1=CN(P(=O)([O-])[O-])C=N1)C(*)=O.O=P([O-])([O-])O.[H+]>>*N[C@H](C(*)=O)[C@@H](C)O.*N[C@@H](CC1=CN(P(=O)([O-])[O-])C=N1)C(*)=O.O=P([O-])([O-])OP(=O)([O-])O
Status: approved, chemically balanced.

Enzymes curated in Swiss-Prot (198 proteins, 186 organisms):
- Arabidopsis thaliana (Mouse-ear cress): RP1 (O49562; experimental; PMID:21883547); RP2 (Q9MAC9; experimental; PMID:21883547)
- Zea mays (Maize): PDRP1 (Q195N6; experimental; PMID:2983615)
- Acidiphilium cryptum (strain JF-5): Acry_2476 (A5G1D6; by sequence model)
- Afipia carboxidovorans (strain ATCC 49405 / DSM 1227 / KCTC 32145 / OM5) (Oligotropha carboxidovorans): OCA5_c01460 (B6JAK6; by sequence model)
- Agrobacterium fabrum (strain C58 / ATCC 33970) (Agrobacterium tumefaciens (strain C58)): Atu0001 (Q8UJC7; by sequence model)
- Alkaliphilus metalliredigens (strain QYMF): Amet_3020 (A6TSJ2; by sequence model)
- Alkaliphilus oremlandii (strain OhILAs) (Clostridium oremlandii (strain OhILAs)): Clos_1257 (A8MG75; by sequence model)
- Anaplasma marginale (strain Florida): AMF_235 (B9KHZ9; by sequence model)
- Anaplasma marginale (strain St. Maries): AM316 (Q5PBC5; by sequence model)
- Anaplasma phagocytophilum (strain HZ): APH_0961 (Q2GJC2; by sequence model)
- Bacillus anthracis: BA_4520 (Q81LU1; by sequence model)
- Bacillus anthracis (strain A0248): BAA_4540 (C3P8K2; by sequence model)
- Bacillus anthracis (strain CDC 684 / NRRL 3495): BAMEG_4558 (C3LKX5; by sequence model)
- Bacillus cereus (strain 03BB102): BCA_4407 (C1ESJ0; by sequence model)
- Bacillus cereus (strain AH187): BCAH187_A4429 (B7HPJ5; by sequence model)
- Bacillus cereus (strain AH820): BCAH820_4318 (B7JN21; by sequence model)
- Bacillus cereus (strain ATCC 10987 / NRS 248): BCE_4376 (Q730P0; by sequence model)
- Bacillus cereus (strain ATCC 14579 / DSM 31 / CCUG 7414 / JCM 2152 / NBRC 15305 / NCIMB 9373 / NCTC 2599 / NRRL B-3711): BC_4293 (Q812T2; by sequence model)
- Bacillus cereus (strain B4264): BCB4264_A4413 (B7HCS0; by sequence model)
- Bacillus cereus (strain G9842): BCG9842_B0823 (B7IYE7; by sequence model)
- Bacillus cereus (strain ZK / E33L): BCE33L4044 (Q634P4; by sequence model)
- Bacillus cytotoxicus (strain DSM 22905 / CIP 110041 / 391-98 / NVH 391-98): Bcer98_3022 (A7GSZ1; by sequence model)
- Bacillus licheniformis (strain ATCC 14580 / DSM 13 / JCM 2505 / CCUG 7422 / NBRC 12200 / NCIMB 9375 / NCTC 10341 / NRRL NRS-1264 / Gibson 46): BLi02715 (Q65H78; by sequence model)
- Bacillus mycoides (strain KBAB4) (Bacillus weihenstephanensis): BcerKBAB4_4147 (A9VHS3; by sequence model)
- Bacillus subtilis (strain 168): yqfL (P54470; by sequence model)
- Bacillus thuringiensis (strain Al Hakam): BALH_3887 (A0RIR7; by sequence model)
- Bacillus thuringiensis subsp. konkukian (strain 97-27): BT9727_4034 (Q6HDM4; by sequence model)
- Bacillus velezensis (strain DSM 23117 / BGSC 10A6 / LMG 26770 / FZB42) (Bacillus amyloliquefaciens subsp. plantarum): RBAM_023540 (A7Z6T8; by sequence model)
- Bartonella bacilliformis (strain ATCC 35685 / KC583 / Herrer 020/F12,63): BARBAKC583_0008 (A1UQU4; by sequence model)
- Bartonella henselae (strain ATCC 49882 / DSM 28221 / CCUG 30454 / Houston 1) (Rochalimaea henselae): BH00010 (Q6G5B1; by sequence model)
- Bartonella quintana (strain Toulouse) (Rochalimaea quintana): BQ00010 (Q6G1B4; by sequence model)
- Bartonella tribocorum (strain DSM 28219 / CCUG 45778 / CIP 105476 / IBS 506): BT_0001 (A9IKX8; by sequence model)
- Bdellovibrio bacteriovorus (strain ATCC 15356 / DSM 50701 / NCIMB 9529 / HD100): Bd1093 (Q6MNY2; by sequence model)
- Bradyrhizobium diazoefficiens (strain JCM 10833 / BCRC 13528 / IAM 13628 / NBRC 14792 / USDA 110): blr0637 (Q89WP1; by sequence model)
- Bradyrhizobium sp. (strain BTAi1 / ATCC BAA-1182): BBta_0161 (A5E8G4; by sequence model)
- Bradyrhizobium sp. (strain ORS 278): BRADO0199 (A4YJT8; by sequence model)
- Brucella abortus (strain 2308): BAB1_2068 (Q2YR06; by sequence model)
- Brucella abortus biovar 1 (strain 9-941): BruAb1_2042 (Q57AJ1; by sequence model)
- Brucella anthropi (strain ATCC 49188 / DSM 6882 / CCUG 24695 / JCM 21032 / LMG 3331 / NBRC 15819 / NCTC 12168 / Alc 37) (Ochrobactrum anthropi): Oant_0853 (A6WX71; by sequence model)
- Brucella canis (strain ATCC 23365 / NCTC 10854 / RM-666): BCAN_A2113 (A9M9F0; by sequence model)
- Brucella melitensis biotype 1 (strain ATCC 23456 / CCUG 17765 / NCTC 10094 / 16M): BMEI2060 (P67193; by sequence model)
- Brucella melitensis biotype 2 (strain ATCC 23457): BMEA_A2129 (C0RFV5; by sequence model)
- Brucella ovis (strain ATCC 25840 / 63/290 / NCTC 10512): BOV_1987 (A5VT25; by sequence model)
- Brucella suis biovar 1 (strain 1330): BS1330_I2061 (P67194; by sequence model)
- Caldanaerobacter subterraneus subsp. tengcongensis (strain DSM 15242 / JCM 11007 / NBRC 100824 / MB4) (Thermoanaerobacter tengcongensis): TTE0980 (Q8RB44; by sequence model)
- Carboxydothermus hydrogenoformans (strain ATCC BAA-161 / DSM 6008 / Z-2901): CHY_0442 (Q3AEY1; by sequence model)
- Caulobacter vibrioides (strain ATCC 19089 / CIP 103742 / CB 15) (Caulobacter crescentus): CC_0001 (Q9AC59; by sequence model)
- Chelativorans sp. (strain BNC1): Meso_3478 (Q11CM6; by sequence model)
- Chloroflexus aurantiacus (strain ATCC 29364 / DSM 637 / Y-400-fl): Chy400_3210 (B9LB15; by sequence model)
- Chloroflexus aurantiacus (strain ATCC 29366 / DSM 635 / J-10-fl): Caur_2965 (A9WG10; by sequence model)
- Citrifermentans bemidjiense (strain ATCC BAA-1014 / DSM 16622 / JCM 12645 / Bem) (Geobacter bemidjiensis): Gbem_0242 (B5E9X5; by sequence model)
- Clostridioides difficile (strain 630) (Peptoclostridium difficile): CD630_24110 (Q181Z6; by sequence model)
- Clostridium beijerinckii (strain ATCC 51743 / NCIMB 8052) (Clostridium acetobutylicum): Cbei_4901 (A6M327; by sequence model)
- Clostridium botulinum (strain 657 / Type Ba4): CLJ_B3950 (C3KWG3; by sequence model)
- Clostridium botulinum (strain ATCC 19397 / Type A): CLB_3704 (A7FZF4; by sequence model)
- Clostridium botulinum (strain Alaska E43 / Type E3): CLH_3298 (B2V110; by sequence model)
- Clostridium botulinum (strain Eklund 17B / Type B): CLL_A3504 (B2TR90; by sequence model)
- Clostridium botulinum (strain Hall / ATCC 3502 / NCTC 13319 / Type A): CBO3611 (A5I7Y4; by sequence model)
- Clostridium botulinum (strain Kyoto / Type A2): CLM_4116 (C1FNL3; by sequence model)
- Clostridium botulinum (strain Langeland / NCTC 10281 / Type F): CLI_3856 (A7GJK7; by sequence model)
- Clostridium botulinum (strain Loch Maree / Type A3): CLK_3095 (B1KU80; by sequence model)
- Clostridium botulinum (strain Okra / Type B1): CLD_0863 (B1IHN7; by sequence model)
- Clostridium perfringens (strain 13 / Type A): CPE2242 (Q8XI79; by sequence model)
- Clostridium perfringens (strain SM101 / Type A): CPR_0076 (Q0SWW1; by sequence model)
- Clostridium tetani (strain Massachusetts / E88): CTC_00122 (Q899P8; by sequence model)
- Cutibacterium acnes (strain DSM 16379 / KPA171202) (Propionibacterium acnes): PPA2049 (Q6A651; by sequence model)
- Desulfitobacterium hafniense (strain DSM 10664 / DCB-2): Dhaf_4252 (B8FUI8; by sequence model)
- Desulfitobacterium hafniense (strain Y51): DSY3081 (Q24SX2; by sequence model)
- Desulfotalea psychrophila (strain LSv54 / DSM 12343): DP1369 (Q6ANH6; by sequence model)
- Ehrlichia canis (strain Jake): Ecaj_0207 (Q3YSP8; by sequence model)
- Ehrlichia chaffeensis (strain ATCC CRL-10679 / Arkansas): ECH_0895 (Q2GFU3; by sequence model)
- Ehrlichia ruminantium (strain Gardel): ERGA_CDS_02020 (Q5FFG2; by sequence model)
- Ehrlichia ruminantium (strain Welgevonden): Erum2050 (Q5HBX0; by sequence model)
- Ehrlichia sennetsu (strain ATCC VR-367 / Miyayama) (Neorickettsia sennetsu): NSE_0324 (Q2GE82; by sequence model)
- Enterococcus faecalis (strain ATCC 700802 / V583): EF_2419 (Q831T1; by sequence model); EF_1026 (Q836T1; by sequence model)
- Erythrobacter litoralis (strain HTCC2594): ELI_13000 (Q2N6J9; by sequence model)
- Geobacillus kaustophilus (strain HTA426): GK2484 (Q5KX17; by sequence model)
- Geobacillus sp. (strain WCH70): GWCH70_2417 (C5D4S1; by sequence model)
- Geobacillus thermodenitrificans (strain NG80-2): GTNG_2421 (A4IR12; by sequence model)
- Geobacter metallireducens (strain ATCC 53774 / DSM 7210 / GS-15): Gmet_3384 (Q39Q78; by sequence model)
- Geobacter sp. (strain M21): GM21_0226 (C6DY36; by sequence model)
- Geobacter sulfurreducens (strain ATCC 51573 / DSM 12127 / PCA): GSU0450 (Q74G02; by sequence model)
- Geotalea daltonii (strain DSM 22248 / JCM 15807 / FRC-32) (Geobacter daltonii): Geob_0410 (B9LZ47; by sequence model)
- Geotalea uraniireducens (strain Rf4) (Geobacter uraniireducens): Gura_4292 (A5G9G7; by sequence model)
- Gillisella ampelina (strain ATCC BAA-846 / DSM 112012 / S4) (Agrobacterium vitis): Avi_0001 (B9JXT9; by sequence model)
- Granulibacter bethesdensis (strain ATCC BAA-1260 / CGDNIH1): GbCGDNIH1_0003 (Q0BWA1; by sequence model)
- Halalkalibacterium halodurans (strain ATCC BAA-125 / DSM 18197 / FERM 7344 / JCM 9153 / C-125) (Bacillus halodurans): BH1373 (Q9KD46; by sequence model)
- Halothermothrix orenii (strain H 168 / OCM 544 / DSM 9562): Hore_12430 (B8CXH4; by sequence model)
- Hyphomonas neptunium (strain ATCC 15444): HNE_0001 (Q0C6A8; by sequence model)
- Lacticaseibacillus casei (strain BL23) (Lactobacillus casei): LCABL_17380 (B3WEL8; by sequence model)
- Lacticaseibacillus paracasei (strain ATCC 334 / BCRC 17002 / CCUG 31169 / CIP 107868 / KCTC 3260 / NRRL B-441) (Lactobacillus paracasei): LSEI_1522 (Q038S5; by sequence model)
- Lactiplantibacillus plantarum (strain ATCC BAA-793 / NCIMB 8826 / WCFS1) (Lactobacillus plantarum): lp_1974 (Q88VR4; by sequence model)
- Lactobacillus acidophilus (strain ATCC 700396 / NCK56 / N2 / NCFM): LBA1206 (Q5FJT2; by sequence model)
- Lactobacillus delbrueckii subsp. bulgaricus (strain ATCC 11842 / DSM 20081 / BCRC 10696 / JCM 1002 / NBRC 13953 / NCIMB 11778 / NCTC 12712 / WDCM 00102 / Lb 14): Ldb1256 (Q1G9W1; by sequence model)
- Lactobacillus delbrueckii subsp. bulgaricus (strain ATCC BAA-365 / Lb-18): LBUL_1174 (Q04A15; by sequence model)
- Lactobacillus gasseri (strain ATCC 33323 / DSM 20243 / BCRC 14619 / CIP 102991 / JCM 1131 / KCTC 3163 / NCIMB 11718 / NCTC 13722 / AM63): LGAS_1123 (Q042X7; by sequence model)
- Lactobacillus helveticus (strain DPC 4571): lhv_1306 (A8YVN2; by sequence model)
- Lactobacillus johnsonii (strain CNCM I-12250 / La1 / NCC 533): LJ_1326 (Q74IY4; by sequence model)
- Latilactobacillus sakei subsp. sakei (strain 23K) (Lactobacillus sakei subsp. sakei): LCA_1143 (Q38WI8; by sequence model); LCA_0872 (Q38XA8; by sequence model)
- Levilactobacillus brevis (strain ATCC 367 / BCRC 12310 / CIP 105137 / JCM 1170 / LMG 11437 / NCIMB 947 / NCTC 947) (Lactobacillus brevis): LVIS_0743 (Q03SD6; by sequence model)
- Ligilactobacillus salivarius (strain UCC118) (Lactobacillus salivarius): LSL_0699 (Q1WU26; by sequence model)
- Listeria innocua serovar 6a (strain ATCC BAA-680 / CLIP 11262): lin1494 (P67196; by sequence model); lin1980 (Q92AE2; by sequence model)
- Listeria monocytogenes serotype 4b (strain F2365): LMOf2365_1895 (Q71YF0; by sequence model); LMOf2365_1476 (Q71ZL3; by sequence model)
- Listeria monocytogenes serovar 1/2a (strain ATCC BAA-679 / EGD-e): lmo1457 (P67195; by sequence model); lmo1866 (Q8Y634; by sequence model)
- Listeria welshimeri serovar 6b (strain ATCC 35897 / DSM 20650 / CCUG 15529 / CIP 8149 / NCTC 11857 / SLCC 5334 / V8): lwe1472 (A0AIQ8; by sequence model); lwe1885 (A0AJX1; by sequence model)
- Lysinibacillus sphaericus (strain C3-41): Bsph_3704 (B1HTI4; by sequence model)
- Maricaulis maris (strain MCS10) (Caulobacter maris): Mmar10_2974 (Q0AKD8; by sequence model)
- Mesorhizobium japonicum (strain LMG 29417 / CECT 9101 / MAFF 303099) (Mesorhizobium loti (strain MAFF 303099)): mlr4488 (Q98DY5; by sequence model)
- Moorella thermoacetica (strain ATCC 39073 / JCM 9320): Moth_0606 (Q2RKV3; by sequence model)
- Nitrobacter hamburgensis (strain DSM 10229 / NCIMB 13809 / X14): Nham_0112 (Q1QRY4; by sequence model)
- Nitrobacter winogradskyi (strain ATCC 25391 / DSM 10237 / CIP 104748 / NCIMB 11846 / Nb-255): Nwi_0102 (Q3SWH1; by sequence model)
- Novosphingobium aromaticivorans (strain ATCC 700278 / DSM 12444 / CCUG 56034 / CIP 105152 / NBRC 16084 / F199): Saro_0117 (Q2GC57; by sequence model)
- Oceanobacillus iheyensis (strain DSM 14371 / CIP 107618 / JCM 11309 / KCTC 3954 / HTE831): OB1946 (Q8EPY4; by sequence model)
- Oryza sativa subsp. indica (Rice): PDRP1 (A2YM35)
- Oryza sativa subsp. japonica (Rice): PDRP1 (Q8GVP6)
- Paramagnetospirillum magneticum (strain ATCC 700264 / AMB-1) (Magnetospirillum magneticum): amb4549 (Q2VYH2; by sequence model)
- Pediococcus pentosaceus (strain ATCC 25745 / CCUG 21536 / LMG 10740 / 183-1w): PEPE_1110 (Q03F57; by sequence model)
- Pelagibacter ubique (strain HTCC1062): SAR11_0343 (Q4FNS3; by sequence model)
- Pelobacter propionicus (strain DSM 2379 / NBRC 103807 / OttBd1): Ppro_2958 (A1AT85; by sequence model)
- Rhizobium etli (strain ATCC 51251 / DSM 11541 / JCM 21823 / NBRC 15573 / CFN 42): RHE_CH00001 (Q2KEA1; by sequence model)
- Rhizobium etli (strain CIAT 652): RHECIAT_CH0000002 (B3PVT2; by sequence model)
- Rhizobium johnstonii (strain DSM 114642 / LMG 32736 / 3841) (Rhizobium leguminosarum bv. viciae): RL0001 (Q1MNF6; by sequence model)
- Rhizobium leguminosarum bv. trifolii (strain WSM2304): Rleg2_3935 (B5ZV51; by sequence model)
- Rhizobium meliloti (strain 1021) (Ensifer meliloti) (Sinorhizobium meliloti): R00001 (Q92TF2; by sequence model)
- Rhizorhabdus wittichii (strain DSM 6014 / CCUG 31198 / JCM 15750 / NBRC 105917 / EY 4224 / RW1) (Sphingomonas wittichii): Swit_2832 (A5VA69; by sequence model)
- Rhodopseudomonas palustris (strain ATCC BAA-98 / CGA009): RPA0298 (Q6ND11; by sequence model)
- Rhodopseudomonas palustris (strain BisA53): RPE_0380 (Q07UP5; by sequence model)
- Rhodopseudomonas palustris (strain BisB18): RPC_0294 (Q21CL7; by sequence model)
- Rhodopseudomonas palustris (strain BisB5): RPD_0426 (Q13E25; by sequence model)
- Rhodopseudomonas palustris (strain HaA2): RPB_0395 (Q2J354; by sequence model)
- Rhodopseudomonas palustris (strain TIE-1): Rpal_0300 (B3Q8B1; by sequence model)
- Rhodospirillum rubrum (strain ATCC 11170 / ATH 1.1.1 / DSM 467 / LMG 4362 / NCIMB 8255 / S1): Rru_A3615 (Q2RN86; by sequence model)
- Rickettsia africae (strain ESF-5): RAF_ORF0001 (C3PM29; by sequence model)
- Rickettsia akari (strain Hartford): A1C_00005 (A8GLR3; by sequence model)
- Rickettsia bellii (strain OSU 85-389): A1I_00005 (A8GUB7; by sequence model)
- Rickettsia bellii (strain RML369-C): RBE_0001 (Q1RKN2; by sequence model)
- Rickettsia canadensis (strain McKiel): A1E_00005 (A8EX71; by sequence model)
- Rickettsia conorii (strain ATCC VR-613 / Malish 7): RC0001 (Q92JR6; by sequence model)
- Rickettsia felis (strain ATCC VR-1525 / URRWXCal2) (Rickettsia azadi): RF_0001 (Q4UNK5; by sequence model)
- Rickettsia massiliae (strain Mtu5): RMA_0001 (A8F0B8; by sequence model)
- Rickettsia peacockii (strain Rustic): RPR_00005 (C4K0B5; by sequence model)
- Rickettsia prowazekii (strain Madrid E): RP001 (Q9ZEE1; by sequence model)
- Rickettsia rickettsii (strain Iowa): RrIowa_0001 (B0BVQ7; by sequence model)
- Rickettsia rickettsii (strain Sheila Smith): A1G_00005 (A8GQC2; by sequence model)
- Rickettsia typhi (strain ATCC VR-144 / Wilmington): RT0001 (Q68Y01; by sequence model)
- Shouchella clausii (strain KSM-K16) (Alkalihalobacillus clausii): ABC1687 (Q5WHD3; by sequence model)
- Sinorhizobium fredii (strain NBRC 101917 / NGR234): NGR_c33500 (C3MB71; by sequence model)
- Sinorhizobium medicae (strain WSM419) (Ensifer medicae): Smed_3209 (A6UEF3; by sequence model)
- Sorangium cellulosum (strain So ce56) (Polyangium cellulosum (strain So ce56)): sce5851 (A9G8M9; by sequence model)
- Sphingopyxis alaskensis (strain DSM 13593 / LMG 18877 / RB2256) (Sphingomonas alaskensis): Sala_2842 (Q1GP75; by sequence model)
- Staphylococcus aureus: (O05337; by sequence model)
- Staphylococcus aureus (strain COL): SACOL1620 (Q5HFJ7; by sequence model)
- Staphylococcus aureus (strain JH1): SaurJH1_1655 (A6U235; by sequence model)
- Staphylococcus aureus (strain JH9): SaurJH9_1621 (A5IT91; by sequence model)
- Staphylococcus aureus (strain MRSA252): SAR1640 (Q6GGD6; by sequence model)
- Staphylococcus aureus (strain MSSA476): SAS1501 (Q6G903; by sequence model)
- Staphylococcus aureus (strain MW2): MW1515 (P67201; by sequence model)
- Staphylococcus aureus (strain Mu3 / ATCC 700698): SAHV_1550 (A7X2W0; by sequence model)
- Staphylococcus aureus (strain Mu50 / ATCC 700699): SAV1563 (P67199; by sequence model)
- Staphylococcus aureus (strain N315): SA1392 (P67200; by sequence model)
- Staphylococcus aureus (strain NCTC 8325 / PS 47): SAOUHSC_01664 (Q2FY10; by sequence model)
- Staphylococcus aureus (strain Newman): NWMN_1466 (A6QHA6; by sequence model)
- Staphylococcus aureus (strain USA300 / TCH1516): USA300HOU_1565 (A8Z4A3; by sequence model)
- Staphylococcus aureus (strain USA300): SAUSA300_1523 (Q2FGG0; by sequence model)
- Staphylococcus aureus (strain bovine RF122 / ET3-1): SAB1435c (Q2YT16; by sequence model)
- Staphylococcus carnosus (strain TM300): Sca_1185 (B9DNM2; by sequence model)
- Staphylococcus epidermidis (strain ATCC 12228 / FDA PCI 1200): SE_2159 (Q8CR12; by sequence model); SE_1250 (Q8CSD7; by sequence model)
- Staphylococcus epidermidis (strain ATCC 35984 / DSM 28319 / BCRC 17069 / CCUG 31568 / BM 3577 / RP62A): SERP2169 (Q5HL18; by sequence model); SERP1129 (Q5HNY5; by sequence model)
- Staphylococcus haemolyticus (strain JCSC1435): SH1353 (Q4L6R3; by sequence model); SH0442 (Q4L9C4; by sequence model)
- Staphylococcus saprophyticus subsp. saprophyticus (strain ATCC 15305 / DSM 20229 / NCIMB 8711 / NCTC 7292 / S-41): SSP1193 (Q49Y06; by sequence model); SSP0181 (Q4A0R6; by sequence model)
- Streptococcus agalactiae serotype III (strain NEM316): gbs1715 (Q8E3P1; by sequence model)
- Streptococcus agalactiae serotype Ia (strain ATCC 27591 / A909 / CDC SS700): SAK_1683 (Q3JZL8; by sequence model)
- Streptococcus agalactiae serotype V (strain ATCC BAA-611 / 2603 V/R): SAG1671 (Q8DY22; by sequence model)
- Streptococcus gordonii (strain Challis / ATCC 35105 / BCRC 15272 / CH1 / DL1 / V288): SGO_0812 (A8AWF1; by sequence model)
- Streptococcus sanguinis (strain SK36): SSA_1055 (A3CMR4; by sequence model)
- Streptococcus uberis (strain ATCC BAA-854 / 0140J): SUB1520 (B9DVG9; by sequence model)
- Symbiobacterium thermophilum (strain DSM 24528 / JCM 14929 / IAM 14863 / T): STH585 (Q67RX3; by sequence model)
- Syntrophomonas wolfei subsp. wolfei (strain DSM 2245B / Goettingen): Swol_1513 (Q0AWT8; by sequence model); Swol_0347 (Q0B016; by sequence model)
- Syntrophotalea carbinolica (strain DSM 2380 / NBRC 103641 / GraBd1) (Pelobacter carbinolicus): Pcar_2438 (Q3A1T0; by sequence model)
- Thermoanaerobacter pseudethanolicus (strain ATCC 33223 / 39E) (Clostridium thermohydrosulfuricum): Teth39_1359 (B0KA48; by sequence model)
- Thermoanaerobacter sp. (strain X514): Teth514_1350 (B0K714; by sequence model)
- Trichlorobacter lovleyi (strain ATCC BAA-1151 / DSM 17278 / SZ) (Geobacter lovleyi): Glov_0997 (B3E5Z6; by sequence model)
- Wolbachia pipientis subsp. Culex pipiens (strain wPip): WP0486 (B3CPU1; by sequence model)
- Wolbachia pipientis wMel: WD_0341 (Q73I41; by sequence model)
- Wolbachia sp. subsp. Brugia malayi (strain TRS): Wbm0633 (Q5GS03; by sequence model)
- Wolbachia sp. subsp. Drosophila simulans (strain wRi): WRi_004470 (C0R2U3; by sequence model)

Literature: PMID:21883547, PMID:24710069

Enzyme classification: EC 2.7.4.27, ([Pyruvate, phosphate dikinase] phosphate) phosphotransferase
Cross-references: MetaCyc RXN-13756
Rhea entry RHEA:43696.
